Reaction: reduced [NADPH--hemoprotein reductase] (MNXM1090405) + O2 (MNXM735438) + (6E,10E)-geranyllinalool (MNXM9468) = oxidized [NADPH--hemoprotein reductase] (MNXM1090406) + (3E,7E)-4,8,12-trimethyltrideca 1,3,7,11-tetraene (MNXM1363402) + but-3-en-2-one (MNXM7139) + 2 H2O (WATER)
Not balanced or not checked.
Compounds:
- reduced [NADPH--hemoprotein reductase] (MNXM1090405; rheaG:11964)
- O2 (MNXM735438; chebi:15379), O2, charge 0, SMILES O=O
- (6E,10E)-geranyllinalool (MNXM9468; chebi:74299), C20H34O, charge 0, SMILES C=CC(C)(O)CC/C=C(\C)CC/C=C(\C)CCC=C(C)C
- oxidized [NADPH--hemoprotein reductase] (MNXM1090406; rheaG:11965)
- (3E,7E)-4,8,12-trimethyltrideca 1,3,7,11-tetraene (MNXM1363402; chebi:74322), C16H26, charge 0, SMILES C=C/C=C(\C)CC/C=C(\C)CCC=C(C)C
- but-3-en-2-one (MNXM7139; chebi:48058), C4H6O, charge 0, SMILES C=CC(C)=O
- H2O (WATER; mnx:WATER), H2O, charge 0, SMILES [H]O[H]

The same reaction in each source database:
- Rhea: (6E,10E)-geranyllinalool + reduced [NADPH--hemoprotein reductase] + O2 = (3E,7E)-4,8,12-trimethyltrideca 1,3,7,11-tetraene + but-3-en-2-one + oxidized [NADPH--hemoprotein reductase] + 2 H2O + H(+)

Names: trimethyltridecatetraene synthase
EC numbers: 1.14.14.58 (trimethyltridecatetraene synthase)
Source identifiers: Rhea 13545
MetaNetX MNXR165605
